Pathway figure: Substrate competition for a shared enzyme, combined with product inhibition
Paper: Computational inference of the structure and regulation of the lignin pathway in Panicum virgatum. Mojdeh Faraji, et al. Biotechnol Biofuels. 2015;8:151. PMC4574612, F4

Caption: Substrate competition for a shared enzyme, combined with product inhibition. The accumulation of H lignin in the 4CL transgenic line calls for a regulatory mechanism that guides the flow towards the upper branch of the pathway. Direct activation or an inhibited inhibitor can achieve this result. Simulation results support the second option
